SLC39A2 (Homo sapiens): relations recorded in Comparative Toxicogenomics Database
This database curates links between chemicals and genes. Its gene-to-gene pairs are inferred by rule, often only because both genes are linked to the same chemical, so the cited papers may not show a direct effect.

SLC39A2 catalyses a step that precedes the step catalysed by GSTA1 [PMID 8886613, 9084911, 15946636, 18385089]; GSTA2 [PMID 9084911, 9877184, 15946636, 18385089]; GSTA4 [PMID 14727915, 18385089]; GSTM1 [PMID 6095330, 7826396, 8886613, 9084911, 9545290, 10973735 and 1 more]; GSTM2 [PMID 8924604, 10858281, 18385089]; GSTM3 [PMID 9545290, 18385089]; GSTP1 [PMID 7826396, 8886613, 9877184, 18385089]; GSTT1 [PMID 14727918, 18385089]; GSTZ1 [PMID 1846734, 18385089]; MPO [PMID 18385089].
SLC39A2 changes the state of ABCC1 [PMID 15579473, 18385089]; AKR1B1 [PMID 11306073, 18385089]; ALB [PMID 18385089, 23791970]; AS3MT [PMID 18385089, 22955273, 25349987]; ATF4 [PMID 18385089, 24515801]; BID [PMID 16219905, 18385089]; CASP3 [PMID 12140745, 18385089, 18594523, 24036456]; CASP7 [PMID 18385089, 24515801]; CASP8 [PMID 18385089, 24515801]; CCL2 [PMID 10919993, 18385089]; CCL5 [PMID 10919993, 18385089]; CXCL8 [PMID 10919993, 18385089, 20457211]; CYP3A4 [PMID 18206979, 18385089]; GAPDH [PMID 18385089, 21827172]; GSTA1 [PMID 12147362, 18385089]; GSTA3 [PMID 15454730, 15595823, 18385089]; GSTM1 [PMID 18385089, 22085405]; GSTZ1 [PMID 9396740, 11327815, 12852784, 15173170, 18385089]; HRAS [PMID 9345283, 18385089]; IFNG [PMID 17079650, 18214930, 18385089]; IL10 [PMID 18214930, 18385089]; IL13 [PMID 17079650, 18214930, 18385089]; IL4 [PMID 18214930, 18385089]; IL6 [PMID 17079650, 18385089]; MMP2 [PMID 15147517, 18385089].
SLC39A2 changes the state of MMP9 [PMID 15147517, 17015178, 18385089]; NFKB1 [PMID 17640567, 18385089]; PARP1 [PMID 14660655, 16112521, 18385089, 24036456, 24515801, 26887594]; PTK2 [PMID 12140745, 14660655, 17640567, 18385089, 18594523, 21300145]; RELA [PMID 17640567, 18385089]; SIRT1 [PMID 18385089]; SOD1 [PMID 18385089, 31162603]; TNF [PMID 17079650, 18385089]; TP53 [PMID 12807757, 18385089].
SLC39A2 controls consumption of chelidonine [PMID 18385089]; ethanol [PMID 18385089].
SLC39A2 controls expression of GCLC; GCLM; NQO1.
SLC39A2 controls production of glutathione [PMID 18385089].
SLC39A2 is affected by Arsenic [PMID 32525701]; CGP 52608 [PMID 28238834]; Lactic Acid [PMID 30851411]; N,N,N',N'-tetrakis(2-pyridylmethyl)ethylenediamine [PMID 12756304, 18385089]; Vitamin E [PMID 19244175]; aflatoxin B1 [PMID 27153756]; benzo[a]pyrene [PMID 27901495]; calcitriol [PMID 27107558]; carbamazepine [PMID 25979313]; crocidolite asbestos [PMID 25351596]; cytarabine [PMID 21198554]; ethylparaben [PMID 37690743]; silicon dioxide [PMID 25895662]; sulforaphane [PMID 18385089]; triclosan [PMID 30510588]; valproic acid [PMID 29154799]; zinc dichloride [PMID 18385089].
SLC39A2 is in a complex with RORA.